A mathematical model (Homo sapiens)

Compartments: Brain (size 1) BTO:0000142

Species
- ADP: initial 1; CHEBI:16761. Energy
- ATP: initial 0; CHEBI:15422. Energy
- MT: initial 15; UniProt Q71U36 TUBA1A. Microtubules
- 20S: symbol _20S; initial 1; fixed; GO:0005839. 20S proteasome
- Hsc70: initial 0.1; UniProt P11142 HSPA8. Chaperone
- Hsp90: initial 0.1; UniProt Q16543 CDC37. Refolding chaperone
- CHIP: initial 0.1; UniProt Q9UNE7 STUB1. Degrading chaperone
- Bag2: initial 0.1; UniProt O95816 BAG2. Bag2
- 26S: symbol _26S; initial 1; fixed; GO:0000502. 26S proteasome
- TauH3RUb: initial 0; UniProt P10636 MAPT. Ubiquitinated 3R tau
- TauH4RUb: initial 0; UniProt P10636 MAPT. Ubiquitinated 4R tau
- Nucleus3: initial 0; UniProt P10636 MAPT. Nucleus for aggregaion (dimer) from 3R tau
- Nucleus4: initial 0; UniProt P10636 MAPT. Nucleus for aggregaion (dimer) from 4R tau
- Agg33: initial 0; UniProt P10636 MAPT. Aggregates of length 3, 3R tau
- Ap: initial 0; fixed; UniProt P10636 MAPT. Aggregates greater than length 3, 3R tau
- Agg43: initial 0; UniProt P10636 MAPT. Aggregates of length 3, 4R tau
- Bp: initial 0; fixed; UniProt P10636 MAPT. Aggregates greater than length 3, 4R tau
- Tau03R: initial 0; UniProt P10636 MAPT. Newly synthesized 3R tau, unphosphorylated
- TauN3R: initial 0; UniProt P10636 MAPT. Normally phosphorylated 3R tau
- TauH3R: initial 0; UniProt P10636 MAPT. Misfolded 3R tau prone to aggregation
- Tau0*3R: symbol Tau0_3R; initial 0; UniProt P10636 MAPT. Conformationally altered, unphosphorylated, 3R tau with afinity for MT
- Tau03RMT: initial 0; UniProt Q71U36 TUBA1A; UniProt P10636 MAPT. Unphosphorylated 3R tau bound to microtubule
- TauN*3R: symbol TauN_3R; initial 0; UniProt P10636 MAPT. Conformationally altered, normal, 3R tau with affinity for MT
- TauN3RMT: initial 0; UniProt Q71U36 TUBA1A; UniProt P10636 MAPT. Normal 3R tau bound to microtubule
- TauH*3R: symbol TauH_3R; initial 0; UniProt P10636 MAPT. Conformationally altered, misfolded, 3R tau with affinity for MT
- TauH3RMT: initial 0; UniProt Q71U36 TUBA1A; UniProt P10636 MAPT. Misfolded 3R tau bound to microtubule
- TauH3R-Hsc70: symbol TauH3R_Hsc70; initial 0; UniProt P11142 HSPA8; UniProt P10636 MAPT. Protein triage complex, 3R tau
- TauH3R-Hsp90: symbol TauH3R_Hsp90; initial 0; UniProt Q16543 CDC37; UniProt P10636 MAPT. Refolding complex, 3R tau
- Tau03R-Hsp90: symbol Tau03R_Hsp90; initial 0; UniProt Q16543 CDC37; UniProt P10636 MAPT. Refolding complex with restored substrate, 3R tau
- TauH3R-CHIP-Hsc70: symbol TauH3R_CHIP_Hsc70; initial 0; UniProt P11142 HSPA8; UniProt Q9UNE7 STUB1; UniProt P10636 MAPT. Degradation complex, 3R tau
- TauH3R-CHIP-Hsc70-Bag2: symbol TauH3R_CHIP_Hsc70_Bag2; initial 0; UniProt P11142 HSPA8; UniProt Q9UNE7 STUB1; UniProt O95816 BAG2; UniProt P10636 MAPT. Protein triage complex, 3R tau
- Tau04R: initial 0; UniProt P10636 MAPT. Newly synthesized 4R tau, unphosphorylated
- TauN4R: initial 0; UniProt P10636 MAPT. Normally phosphorylated 4R tau
- TauH4R: initial 0; UniProt P10636 MAPT. Misfolded 4R tau prone to aggregation
- Tau0*4R: symbol Tau0_4R; initial 0; UniProt P10636 MAPT. Conformationally altered, unphosphorylated, 4R tau with afinity for MT
- Tau04RMT: initial 0; UniProt Q71U36 TUBA1A; UniProt P10636 MAPT. Unphosphorylated 4R tau bound to microtubule
- TauN*4R: symbol TauN_4R; initial 0; UniProt P10636 MAPT. Conformationally altered, normal, 4R tau with affinity for MT
- TauN4RMT: initial 0; UniProt Q71U36 TUBA1A; UniProt P10636 MAPT. Normal 4R tau bound to microtubule
- TauH*4R: symbol TauH_4R; initial 0; UniProt P10636 MAPT. Conformationally altered, misfolded, 4R tau with affinity for MT
- TauH4RMT: initial 0; UniProt Q71U36 TUBA1A; UniProt P10636 MAPT. Misfolded 4R tau bound to microtubule
- TauH4R-Hsc70: symbol TauH4R_Hsc70; initial 0; UniProt P11142 HSPA8; UniProt P10636 MAPT. Protein triage complex, 4R tau
- TauH4R-Hsp90: symbol TauH4R_Hsp90; initial 0; UniProt Q16543 CDC37; UniProt P10636 MAPT. Refolding complex, 4R tau
- Tau04R-Hsp90: symbol Tau04R_Hsp90; initial 0; UniProt Q16543 CDC37; UniProt P10636 MAPT. Refolding complex with restored substrate, 4R tau
- TauH4R-CHIP-Hsc70: symbol TauH4R_CHIP_Hsc70; initial 0; UniProt P11142 HSPA8; UniProt Q9UNE7 STUB1; UniProt P10636 MAPT. Degradation complex, 4R tau
- TauH4R-CHIP-Hsc70-Bag2: symbol TauH4R_CHIP_Hsc70_Bag2; initial 0; UniProt P11142 HSPA8; UniProt Q9UNE7 STUB1; UniProt O95816 BAG2; UniProt P10636 MAPT. Protein triage complex, 4R tau

Reactions
1. r1: (nothing) => Tau03R
   rate = Brain * Constant_flux__irreversible(k1)
   Tau synthesis
2. r2: Tau03R + ATP => TauN3R + ADP
   modifiers: Tau03R, ATP
   rate = Brain * Michaelis_Menten(k2, Tau03R, ATP, k3)
   Phosphorylation of newly synthesized tau
3. r3: TauN3R => Tau03R
   modifier: TauN3R
   rate = Brain * Henri_Michaelis_Menten__irreversible(TauN3R, k5, k4)
   dephosphosrylation of normally phosphorylated tau
4. r4: TauN3R + ATP => TauH3R + ADP
   modifiers: TauN3R, ATP
   rate = Brain * Michaelis_Menten(k6, TauN3R, ATP, k7)
   Phosphorylation of normally phosphorylated tau
5. r5: TauH3R => TauN3R
   modifier: TauH3R
   rate = Brain * Henri_Michaelis_Menten__irreversible(TauH3R, k9, k8)
   Dephosphorylation of abnormal/misfolded tau
6. r6: Tau03R => Tau0*3R
   modifier: Tau03R
   rate = Brain * k10 * Tau03R
   Conformation change favoring MT binding
7. r7: Tau0*3R => Tau03R
   modifier: Tau0*3R
   rate = Brain * k11 * Tau0_3R
   Conformational change back to original
8. r8: Tau0*3R + MT => Tau03RMT
   modifiers: Tau0*3R, MT
   rate = Brain * Mass_Action(k12, Tau0_3R, MT)
   Binding of newly synthesized tau to MT
9. r9: Tau03RMT => Tau0*3R + MT
   modifier: Tau03RMT
   rate = Brain * k13 * Tau03RMT
   Release of newly synthesized au from MT
10. r10: TauN3R => TauN*3R
   modifier: TauN3R
   rate = Brain * k14 * TauN3R
   Conformation chang favoring MT binding
11. r11: TauN*3R => TauN3R
   modifier: TauN*3R
   rate = Brain * k15 * TauN_3R
   Conformational change back to original
12. r12: TauN*3R + MT => TauN3RMT
   modifiers: TauN*3R, MT
   rate = Brain * Mass_Action(k16, TauN_3R, MT)
   Binding of normally phosphorylated tau to MT
13. r13: TauN3RMT => TauN*3R + MT
   modifier: TauN3RMT
   rate = Brain * k17 * TauN3RMT
   Release of normally phosphorylated tau from MT
14. r14: TauH3R => TauH*3R
   modifier: TauH3R
   rate = Brain * k18 * TauH3R
   Conformational change favoring MT binding
15. r15: TauH*3R => TauH3R
   modifier: TauH*3R
   rate = Brain * k19 * TauH_3R
   Conformational change backt to original
16. r16: TauH*3R + MT => TauH3RMT
   modifiers: TauH*3R, MT
   rate = Brain * Mass_Action(k20, TauH_3R, MT)
   Binding of misfolded tau to MT
17. r17: TauH3RMT => TauH*3R + MT
   modifier: TauH3RMT
   rate = Brain * k21 * TauH3RMT
   Release of misfolded tau from microtubules
18. r18: Tau03R + 20S + ATP => ADP + 20S
   modifiers: Tau03R, 20S, ATP
   rate = Brain * Mass_Action_(k22, Tau03R, _20S, ATP)
   Degradation of newly synthesized tau
19. r19: TauN3R + 20S + ATP => ADP + 20S
   modifiers: TauN3R, 20S, ATP
   rate = Brain * Mass_Action_(k23, TauN3R, _20S, ATP)
   Degradation of phosphorlated tau
20. r20: TauH3R + 20S + ATP => 20S + ADP
   modifiers: TauH3R, 20S, ATP
   rate = Brain * Mass_Action_(k24, TauH3R, _20S, ATP)
   Degradation of misfolded tau
21. r21: Tau03RMT + ATP => TauN3RMT + ADP
   modifiers: Tau03RMT, ATP
   rate = Brain * Michaelis_Menten(k25, Tau03RMT, ATP, k26)
   Phosphorylation of MT-bound newly synthesized tau
22. r22: TauN3RMT => Tau03RMT
   modifier: TauN3RMT
   rate = Brain * Henri_Michaelis_Menten__irreversible(TauN3RMT, k28, k27)
   Dephosphorylation of MT-bound normally phosphorylated tau
23. r23: TauN3RMT + ATP => TauH3RMT + ADP
   modifiers: TauN3RMT, ATP
   rate = Brain * Michaelis_Menten(k29, TauN3RMT, ATP, k30)
   Phosphorylation of MT-bound normally phosphorylated tau
24. r24: TauH3RMT => TauN3RMT
   modifier: TauH3RMT
   rate = Brain * Henri_Michaelis_Menten__irreversible(TauH3RMT, k32, k31)
   Dephosphorylation of MT-bound abnormal/midfolded tau
25. r25: TauH3R + Hsc70 => TauH3R-Hsc70
   modifiers: TauH3R, Hsc70
   rate = Brain * Mass_Action(k33, TauH3R, Hsc70)
   Association of misfolded tau with Hsp70
26. r26: TauH3R-Hsc70 => TauH3R + Hsc70
   modifier: TauH3R-Hsc70
   rate = Brain * k34 * TauH3R_Hsc70
   Hsc70 release
27. r27: TauH3R-Hsc70 + Hsp90 => TauH3R-Hsp90 + Hsc70
   modifiers: TauH3R-Hsc70, Hsp90
   rate = Brain * Mass_Action(k35, TauH3R_Hsc70, Hsp90)
   Exchange of Hsc70 for Hsp90
28. r28: TauH3R-Hsp90 => Tau03R-Hsp90
   modifier: TauH3R-Hsp90
   rate = Brain * Henri_Michaelis_Menten__irreversible(TauH3R_Hsp90, k9, k8)
   Restoration of TauH to Tau0 via Hsp90
29. r29: Tau03R-Hsp90 => Hsp90 + Tau03R
   modifier: Tau03R-Hsp90
   rate = Brain * k36 * Tau03R_Hsp90
   Release of Tau0 from Hsp90
30. r30: TauH3R-Hsc70 + CHIP => TauH3R-CHIP-Hsc70
   modifiers: TauH3R-Hsc70, CHIP
   rate = Brain * Mass_Action(k37, TauH3R_Hsc70, CHIP)
   Exchange of Hsc70 for CHIP
31. r31: TauH3R-CHIP-Hsc70 => TauH3RUb + Hsc70 + CHIP
   modifier: TauH3R-CHIP-Hsc70
   rate = Brain * k38 * TauH3R_CHIP_Hsc70
   Ubiquitination of tau
32. r32: TauH3R-CHIP-Hsc70 + Bag2 => TauH3R-CHIP-Hsc70-Bag2
   modifiers: TauH3R-CHIP-Hsc70, Bag2
   rate = Brain * Mass_Action(k39, TauH3R_CHIP_Hsc70, Bag2)
   Binding of Bag-2 to the degradation complex
33. r33: TauH3R-CHIP-Hsc70-Bag2 => TauH3R-Hsc70 + CHIP + Bag2
   modifier: TauH3R-CHIP-Hsc70-Bag2
   rate = Brain * k40 * TauH3R_CHIP_Hsc70_Bag2
   Rescue for degradation by Bag2
34. r34: TauH3RUb + 26S + ATP => ADP + 26S
   modifiers: TauH3RUb, 26S, ATP
   rate = Brain * Mass_Action_(k41, TauH3RUb, _26S, ATP)
   Degradation of ubiquitinated tau
35. r35: (nothing) => Tau04R
   rate = Brain * Constant_flux__irreversible(k42)
   Synthesis of 4R tau
36. r36: Tau04R + ATP => TauN4R + ADP
   modifiers: Tau04R, ATP
   rate = Brain * Michaelis_Menten(k43, Tau04R, ATP, k44)
   Phosphorylation of newly synthesized tau
37. r37: TauN4R => Tau04R
   modifier: TauN4R
   rate = Brain * Henri_Michaelis_Menten__irreversible(TauN4R, k46, k45)
   Dephosphorylation of normally phosphorylated tau
38. r38: TauN4R + ATP => TauH4R + ADP
   modifiers: TauN4R, ATP
   rate = Brain * Michaelis_Menten(k47, TauN4R, ATP, k48)
   Phosphorylation of normally phosphorylated tau
39. r39: TauH4R => TauN4R
   modifier: TauH4R
   rate = Brain * Henri_Michaelis_Menten__irreversible(TauH4R, k50, k49)
   Dephosphorylation of abnormal/misfolded tau
40. r40: Tau04R => Tau0*4R
   modifier: Tau04R
   rate = Brain * k51 * Tau04R
   Conformation change favoring MT binding
41. r41: Tau0*4R => Tau04R
   modifier: Tau0*4R
   rate = Brain * k52 * Tau0_4R
   Conformational change back to original
42. r42: Tau0*4R + MT => Tau04RMT
   modifiers: Tau0*4R, MT
   rate = Brain * Mass_Action(k53, Tau0_4R, MT)
   Binding of newly shynthesized tau to MT
43. r43: Tau04RMT => Tau0*4R + MT
   modifier: Tau04RMT
   rate = Brain * k54 * Tau04RMT
   Release of newly shyntesized tau from MT
44. r44: TauN4R => TauN*4R
   modifier: TauN4R
   rate = Brain * k55 * TauN4R
   Conformation change favoring MT binding
45. r45: TauN*4R => TauN4R
   modifier: TauN*4R
   rate = Brain * k56 * TauN_4R
   Conformational change back to original
46. r46: TauN*4R + MT => TauN4RMT
   modifiers: TauN*4R, MT
   rate = Brain * Mass_Action(k57, TauN_4R, MT)
   Binding of normally phosphorylated tau to MT
47. r47: TauN4RMT => TauN*4R + MT
   modifier: TauN4RMT
   rate = Brain * k58 * TauN4RMT
   Release of normally phosphorylated tau from MT
48. r48: TauH4R => TauH*4R
   modifier: TauH4R
   rate = Brain * k59 * TauH4R
   Conformation change favoring MT binding
49. r49: TauH*4R => TauH4R
   modifier: TauH*4R
   rate = Brain * k60 * TauH_4R
   Conformational change back to original
50. r50: TauH*4R + MT => TauH4RMT
   modifiers: TauH*4R, MT
   rate = Brain * Mass_Action(k61, TauH_4R, MT)
   Binding of misfolded tau to MT
51. r51: TauH4RMT => TauH*4R + MT
   modifier: TauH4RMT
   rate = Brain * k62 * TauH4RMT
   Release of misfolded tau from microtubules
52. r52: Tau04R + 20S + ATP => ADP + 20S
   modifiers: Tau04R, 20S, ATP
   rate = Brain * Mass_Action_(k63, Tau04R, _20S, ATP)
   Degradation of newly shynthesized tau
53. r53: TauN4R + 20S + ATP => ADP + 20S
   modifiers: TauN4R, 20S, ATP
   rate = Brain * Mass_Action_(k64, TauN4R, _20S, ATP)
   Degradation of phosphorylated tau
54. r54: TauH4R + 20S + ATP => ADP + 20S
   modifiers: TauH4R, 20S, ATP
   rate = Brain * Mass_Action_(k65, TauH4R, _20S, ATP)
   Degradation of misfolded tau
55. r55: Tau04RMT + ATP => TauN4RMT + ADP
   modifiers: Tau04RMT, ATP
   rate = Brain * Michaelis_Menten(k66, Tau04RMT, ATP, k67)
   Phosphorylation of MT-bound newly synthesized tau
56. r56: TauN4RMT => Tau04RMT
   modifier: TauN4RMT
   rate = Brain * Henri_Michaelis_Menten__irreversible(TauN4RMT, k69, k68)
   Dephosphorylation of MT-bound normally phosphorylated tau
57. r57: TauN4RMT + ATP => TauH4RMT + ADP
   modifiers: TauN4RMT, ATP
   rate = Brain * Michaelis_Menten(k70, TauN4RMT, ATP, k71)
   Phosphorylation of MT-bound normally phosphorylated tau
58. r58: TauH4RMT => TauN4RMT
   modifier: TauH4RMT
   rate = Brain * Henri_Michaelis_Menten__irreversible(TauH4RMT, k73, k72)
   Dephosphorylation of MT-bound abnormal/misfolded tau
59. r59: TauH4R + Hsc70 => TauH4R-Hsc70
   modifiers: TauH4R, Hsc70
   rate = Brain * Mass_Action(k74, TauH4R, Hsc70)
   Association of misfolded tau with Hsp70
60. r60: TauH4R-Hsc70 => TauH4R + Hsc70
   modifier: TauH4R-Hsc70
   rate = Brain * k75 * TauH4R_Hsc70
   Hsc70 release
61. r61: TauH4R-Hsc70 + Hsp90 => TauH4R-Hsp90 + Hsc70
   modifiers: TauH4R-Hsc70, Hsp90
   rate = Brain * Mass_Action(k76, TauH4R_Hsc70, Hsp90)
   Exchange of Hsc70 for Hsp90
62. r62: TauH4R-Hsp90 => Tau04R-Hsp90
   modifier: TauH4R-Hsp90
   rate = Brain * Henri_Michaelis_Menten__irreversible(TauH4R_Hsp90, k9, k77)
   Restoration of TauH to Tau0 via Hsp90
63. r63: Tau04R-Hsp90 => Hsp90 + Tau04R
   modifier: Tau04R-Hsp90
   rate = Brain * k78 * Tau04R_Hsp90
   Release of Tau0 from Hsp90
64. r64: TauH4R-Hsc70 + CHIP => TauH4R-CHIP-Hsc70
   modifiers: TauH4R-Hsc70, CHIP
   rate = Brain * Mass_Action(k79, TauH4R_Hsc70, CHIP)
   Exchange of Hsc70 for CHIP
65. r65: TauH4R-CHIP-Hsc70 => TauH4RUb + Hsc70 + CHIP
   modifier: TauH4R-CHIP-Hsc70
   rate = Brain * k80 * TauH4R_CHIP_Hsc70
   Ubiquitination of tau
66. r66: TauH4R-CHIP-Hsc70 + Bag2 => TauH4R-CHIP-Hsc70-Bag2
   modifiers: TauH4R-CHIP-Hsc70, Bag2
   rate = Brain * Mass_Action(k81, TauH4R_CHIP_Hsc70, Bag2)
   Binding of Bag-2 to the degradation complex
67. r67: TauH4R-CHIP-Hsc70-Bag2 => TauH4R-Hsc70 + CHIP + Bag2
   modifier: TauH4R-CHIP-Hsc70-Bag2
   rate = Brain * k82 * TauH4R_CHIP_Hsc70_Bag2
   Rescue from degradation by Bag2
68. r68: TauH4RUb + 26S + ATP => ADP + 26S
   modifiers: TauH4RUb, 26S, ATP
   rate = Brain * Mass_Action_(k83, TauH4RUb, _26S, ATP)
   Degradation of ubiquitinated tau
69. r69: ADP => ATP
   modifier: ADP
   rate = Brain * k84 * ADP
   Generation of ATP
70. r70: ATP => ADP
   modifier: ATP
   rate = Brain * k85 * ATP
   Use of ATP by other processes
71. r71: 2 TauH3RUb => Nucleus3
   modifier: TauH3RUb
   rate = Brain * Nucleation(k86, TauH3RUb)
   Nucleation of Tau3
72. r72: Nucleus3 => 2 TauH3RUb
   modifier: Nucleus3
   rate = Brain * k87 * Nucleus3
   Dissociation of Tau3 Nucleus
73. r73: 2 TauH4RUb => Nucleus4
   modifier: TauH4RUb
   rate = Brain * Nucleation(k88, TauH4RUb)
   Nucleation of Tau4
74. r74: Nucleus4 => 2 TauH4RUb
   modifier: Nucleus4
   rate = Brain * k89 * Nucleus4
   Dissociation of Tau4 Nucleus
75. r75: Nucleus3 + TauH3RUb => Agg33
   modifiers: Nucleus3, TauH3RUb
   rate = Brain * Mass_Action(k90, Nucleus3, TauH3RUb)
   Formation of Tau3, length 3
76. r76: Agg33 => Nucleus3 + TauH3RUb
   modifier: Agg33
   rate = Brain * k91 * Agg33
   Dissociation
77. r77: TauH3RUb + Agg33 => Ap
   modifiers: TauH3RUb, Agg33
   rate = Brain * Mass_Action(k90, TauH3RUb, Agg33)
   Formation of Tau3, 1 > 3 from Tau3 aggregate of length 3
78. r78: TauH3RUb + Ap => Ap
   modifiers: TauH3RUb, Ap
   rate = Brain * Mass_Action(k90, TauH3RUb, Ap)
   Formation of Agg of 1 > 3 from aggregaties of 1 > 3
79. r79: Ap => TauH3RUb + Ap
   modifier: Ap
   rate = Brain * k91 * Ap
   Dissociation of aggregates 1 > 3
80. r80: Nucleus4 + TauH4RUb => Agg43
   modifiers: Nucleus4, TauH4RUb
   rate = Brain * Mass_Action(k92, Nucleus4, TauH4RUb)
   Formation of Tau4, length 3
81. r81: Agg43 => Nucleus4 + TauH4RUb
   modifier: Agg43
   rate = Brain * k93 * Agg43
   Dissociation
82. r82: TauH4RUb + Agg43 => Bp
   modifiers: TauH4RUb, Agg43
   rate = Brain * Mass_Action(k92, TauH4RUb, Agg43)
   Formation of Tau4, 1 > 3 from Tau3 aggreate of length 3
83. r83: TauH4RUb + Bp => Bp
   modifiers: TauH4RUb, Bp
   rate = Brain * Mass_Action(k92, TauH4RUb, Bp)
   Formation of Agg of 1 > 3 from aggregates of 1 >3
84. r84: Bp => TauH4RUb + Bp
   modifier: Bp
   rate = Brain * k93 * Bp
   Dissociation of aggregates 1 > 3

Rules and equations
- d(_20S)/dt = 0
- d(_26S)/dt = 0
- d(Ap)/dt = r77
- d(Bp)/dt = r82

Functions
- Constant_flux__irreversible(v) = v
- Henri_Michaelis_Menten__irreversible(substrate, Km, V) = V * substrate / (Km + substrate)
- Mass_Action(k1, x1, x2) = k1 * x1 * x2
- Michaelis_Menten(k1, x1, x2, k2) = k1 * x1 * x2 / (k2 + x1)
- Mass_Action_(K1, x1, x2, x3) = K1 * x1 * x2 * x3
- Nucleation(k1, x1) = k1 * x1^2

Parameters
k1 = 0.03725; k2 = 0.391818; k3 = 27.5668; k4 = 6.066; k5 = 7.99621; k6 = 0.142099; k7 = 21.9114; k8 = 0.608448; k9 = 5.76026; k10 = 7.11868; k11 = 15; k12 = 9.63377
k13 = 0.163388; k14 = 1.54089; k15 = 9.22043; k16 = 50.6616; k17 = 0.202066; k18 = 3.94047; k19 = 8.05215; k20 = 19.7698; k21 = 7.24865; k22 = 0.173127; k23 = 0.075176; k24 = 0.039141
k25 = 0.066012; k26 = 0.1452; k27 = 0.473124; k28 = 12.6296; k29 = 0.006017; k30 = 16.5655; k31 = 3.99154; k32 = 7.13008; k33 = 0.009267; k34 = 0.000111; k35 = 0.146177; k36 = 0.006298
k37 = 1.07; k38 = 0.029266; k39 = 1.16376; k40 = 0.050949; k41 = 0.279; k42 = 0.025365; k43 = 3.68998; k44 = 27.5668; k45 = 0.216599; k46 = 7.99621; k47 = 2.80196; k48 = 21.9114
k49 = 0.003379; k50 = 5.76026; k51 = 7.11868; k52 = 15; k53 = 9.63377; k54 = 0.054463; k55 = 1.54089; k56 = 9.22043; k57 = 50.6616; k58 = 0.067355; k59 = 3.94047; k60 = 8.05215
k61 = 19.7698; k62 = 2.41622; k63 = 0.211664; k64 = 0.074306; k65 = 0.001334; k66 = 0.028914; k67 = 0.1452; k68 = 0.004313; k69 = 12.6296; k70 = 0.073055; k71 = 16.5655; k72 = 0.014352
k73 = 7.13008; k74 = 0.000161; k75 = 8.57e-05; k76 = 0.283991; k77 = 1.18581; k78 = 0.004562; k79 = 0.346673; k80 = 0.551509; k81 = 5.59e-05; k82 = 0.644848; k83 = 0.006502; k84 = 0.68
k85 = 0.015317; k86 = 5e-06; k87 = 0.0012; k88 = 5e-06; k89 = 0.06; k90 = 0.095; k91 = 0.005429; k92 = 0.095; k93 = 0.019

This is Yuraszeck2010 - Vulnerabilities in the Tau Network in Tau Pathophysiology (BioModels BIOMD0000000542).

Organism: Homo sapiens
Publication: PMID 21085645
Annotated as: GO:0070841, DOID:10652, DOID:680

Yuraszeck2010 - Vulnerabilities in the Tau Network in Tau Pathophysiology
This model is described in the article:
Vulnerabilities in the tau network and the role of ultrasensitive points in tau pathophysiology.
Yuraszeck TM, Neveu P, Rodriguez-Fernandez M, Robinson A, Kosik KS, Doyle FJ 3rd.
PLoS Comput. Biol. 2010; 6(11): e1000997
Abstract:
The multifactorial nature of disease motivates the use of systems-level analyses to understand their pathology. We used a systems biology approach to study tau aggregation, one of the hallmark features of Alzheimer's disease. A mathematical model was constructed to capture the current state of knowledge concerning tau's behavior and interactions in cells. The model was implemented in silico in the form of ordinary differential equations. The identifiability of the model was assessed and parameters were estimated to generate two cellular states: a population of solutions that corresponds to normal tau homeostasis and a population of solutions that displays aggregation-prone behavior. The model of normal tau homeostasis was robust to perturbations, and disturbances in multiple processes were required to achieve an aggregation-prone state. The aggregation-prone state was ultrasensitive to perturbations in diverse subsets of networks. Tau aggregation requires that multiple cellular parameters are set coordinately to a set of values that drive pathological assembly of tau. This model provides a foundation on which to build and increase our understanding of the series of events that lead to tau aggregation and may ultimately be used to identify critical intervention points that can direct the cell away from tau aggregation to aid in the treatment of tau-mediated (or related) aggregation diseases including Alzheimer's.